Reaction: S-methyl-L-cysteine + H2O = pyruvate + methanethiol + NH4(+)
Mass and charge balanced.

The same reaction in each source database:
- SABIO-RK: H2O + S-Methyl-L-cysteine = Pyruvate + NH3 + Methanethiol

Names: tryptophanase; cystathionine gamma-lyase; dimethylpropiothetin dethiomethylase
EC numbers: 4.1.99.1 (tryptophanase); 4.4.1.1 (cystathionine gamma-lyase); 4.4.1.3 (dimethylpropiothetin dethiomethylase)
Source identifiers: SABIO-RK 7175
MetaNetX MNXR133250
